Schematic representation of the gastrin signaling pathway: this map represents the reactions of the gastrin signaling pathway present in NetPath
A network map of the gastrin signaling pathway. Yashwanth Subbannayya, et al. J Cell Commun Signal. 2014 Jun;8(2):165-170. PMC4063991, F1

Schematic representation of the gastrin signaling pathway: this map represents the reactions of the gastrin signaling pathway present in NetPath. The different types of reactions are color coded as described in the legend. The signaling pathways are also distinguished by colored boxes
